Pathway figure: Systematic drug perturbations on cancer cells reveal diverse exit paths from proliferative state.
Paper: Systematic drug perturbations on cancer cells reveal diverse exit paths from proliferative state. Joseph X. Zhou, et al. Oncotarget. 2016 Feb 16;7(7):7415-7425. PMC4884928, F4
Automatic matches of the figure's words to Homo sapiens gene names (unchecked): MCM3, CCNC, MT2A, COMT, RB1, CCND1, PKD2, ARNT, POMC, MTF1, PSMC3, PGF, AKT1, CTNNB1, VEGFA, SUPT20H, ESAT, UGT1A6, OAS3, APP, BDNF, TNF, MX1, IRF7, SHH, SKP1, CYP2C19, KLHL12, PES1, IL18, RAN, RUVBL1, CYFIP2, DEFB4A, CSF1, PTGS2, EGF, NOTCH4, RHOA, IKBKB, MAPK1, FOS, IL16, GLB1, MFN2, MYH11, JUN, C3, CFB, CFD, ITGA1, MYB, BMP4, MYL6, PPP1CC, IFITM3, EZR, PFKFB4, MYH14, RHOB, DKC1, PTPN11, MYL9, UGDH, NPY

Caption: A. The principle of CAP-Net analysis. The shortest paths were calculated between the drug targets and the differentially expressed genes (DEG). The common pathways were found by the pathway overlap among the target-DEG pairs and the different drugs. B. CAP-Net showed the commonly affected downstream pathways during MCF7 differentiation (Day 5). Diamonds and circles, respectively, represent the targets and the differentially expressed genes. The color of a node represents the average expression level of the corresponding gene.
